B3GNT5
Organism: Homo sapiens
Identifier: Q9BYG0
Protein name: Lactosylceramide 1,3-N-acetyl-beta-D-glucosaminyltransferase

Regulation collected from pathway and interaction resources:
1. AR (Androgen receptor) regulates transcription of B3GNT5 [HTRIdb; PMID 20610535]
2. FOXP3 (Forkhead box protein P3) regulates transcription of B3GNT5 [HTRIdb; PMID 20554955]

Intercellular roles and location: intracellular, transmembrane, transmembrane predicted